Schematic model depicting how WISP-1 regulates EMT functioning in OSCC cells
WISP-1 Promotes Epithelial-Mesenchymal Transition in Oral Squamous Cell Carcinoma Cells via the miR-153-3p/Snail Axis. An-Chen Chang, et al. Cancers (Basel). 2019 Dec;11(12):1903. PMC6966565, F8

A schematic model depicting how WISP-1 regulates EMT functioning in OSCC cells. The modeling shows two potential signaling pathways underlying OSCC-derived WISP-1 regulation of EMT activation: (1) WISP-1 induces Snail expression via the integrin αvβ3/FAK/ILK/Akt signaling pathway, which in turn activates EMT functioning; (2) WISP-1 also inhibits miR-153-3p-induced downregulation of Snail mRNA translation and thus stimulates Snail protein expression and EMT activation. (RGD peptide: a target epitope of integrin αvβ3)
